SYNE1 (spectrin repeat containing, nuclear envelope 1)
Signalling relations curated in SPIKE. Organism: Homo sapiens.

- Interacts with: DISC1 (Y2H) [PMID 12812986, 17145710]; CDC42 (Y2H) [PMID 20936779]; APC (Y2H) [PMID 20936779]; DTNBP1 (Y2H) [PMID 17145710]